Pathway figure: Mapped pathway for the therapeutic effects on colorectal cancer patients’ metabolomes
Paper: Changes in urinary metabolic profiles of colorectal cancer patients enrolled in a prospective cohort study (ColoCare). David B. Liesenfeld, et al. Metabolomics. 2015 Aug;11(4):998-1012. PMC5730072, F2

Caption: Mapped pathway for the therapeutic effects on colorectal cancer patients’ metabolomes. Metabolites were mapped according to their biochemical pathway (KEGG – bold line) and chemical similarity (PubChem ID – light gray line). Fold changes and adjusted/FDR-corrected p-values were abstracted by comparing patients pre- and post surgery. Only metabolites with an adjusted/ FDR-corrected p-value <0.1 were labeled as increased/decreased.
